Possible Homo sapiens genes, matched automatically to the figure's text: TEX264, CCPG1, SEC62, ATL3

Caption: Shown are the general pathways in which ER-phagy is utilized and the contributing receptors. These pathways include: Nutrient Supply (TEX264), RecovER-phagy (Reversal of ER Expansion) (SEC62 and possibly CCPG1), and Quality Control (FAM134B, RTN3L, and possibly ATL3). Not all the listed pathways are limited to the indicated ER-phagy receptors. For example, while TEX264 contributes to ~50% of autophagic flux during amino acid deprivation, other ER receptors, such as FAM134B, can also participate in starvation-induced ER-phagy, albeit far less efficiently. Note that a significant fraction of the ER is fragmented in the Nutrient Supply pathway to illustrate that TEX264 promotes degradation of a large portion of this organelle during amino acid starvation. SEC62 mediates RecovER-phagy. Although CCPG1 function appears to be regulated by the unfolded protein response (UPR), it remains to be determined whether it also definitively participates in RecovER-phagy. In Quality Control, FAM134B facilitates the removal and degradation of misfolded procollagen (shown) and disease-causing mutant NPC1, whereas misfolded pro-insulin (Akita), proopiomelanocortin (POMC) and arginine vasopressin (pro)-AVP utilize RTN3L. There are no known misfolded proteins that specifically utilize ATL3. Also note that FAM134B and RTN3L are inserted into the lipid bilayer via reticulon domains, whereas the other receptors shown possess bona fide transmembrane segments.
Paper: ER-phagy, ER homeostasis, and ER quality control: Implications for disease. Susan Ferro-Novick, et al. Trends Biochem Sci. ;46(8):630-639. PMC8286283, F3
Pathway figure: Cellular roles of ER-phagy and the contributions of metazoan ER-phagy receptors
